NPVF (neuropeptide VF precursor)
Signalling relations curated in SPIKE. Organism: Homo sapiens.

Interacts with: SLK [PMID 17474147]; NCK1 [PMID 17474147]; ABL1 [PMID 17474147]; MTTP [PMID 17474147]; FYN [PMID 17474147]